Caption: Citrate cycle pathway in T. amphioxeia inside M. rubrum (orange-filled boxes) in comparison with that in the diatom Thalassiosira pseudonana (red-outlined boxes).
Paper: Cryptophyte farming by symbiotic ciliate host detected in situ. Dajun Qiu, et al. Proc Natl Acad Sci U S A. 2016 Oct 25;113(43):12208-12213. PMC5087057, SF4
Pathway figure: Citrate cycle pathway in T
